Amino sugar and nucleotide sugar metabolism in Komagataella phaffii GS115
Subsystem of OptFlux repository model iLC915, a genome-scale metabolic model of Komagataella phaffii GS115. It holds 9 reactions and 12 genes.

1. acetyl-CoA:D-glucosamine-6-phosphate N-acetyltransferase (r390)
   D-Glucosamine 6-phosphate_C6H14NO8P + Acetyl-CoA_C23H38N7O17P3S <=> N-Acetyl-D-glucosamine 6-phosphate_C8H16NO9P + CoA_C21H36N7O16P3S  (cytoplasm)
   Genes: PAS_chr4_0060

2. N-Acetyl-D-glucosamine 1-phosphate 1,6-phosphomutase (r991)
   N-Acetyl-D-glucosamine 6-phosphate_C8H16NO9P <=> N-Acetyl-alpha-D-glucosamine 1-phosphate_C8H16NO9P  (cytoplasm)
   Genes: PAS_chr1-1_0067

3. UTP:N-acetyl-alpha-D-glucosamine-1-phosphate uridylyltransferase (r636)
   N-Acetyl-alpha-D-glucosamine 1-phosphate_C8H16NO9P + UTP_C9H15N2O15P3 <=> UDP-N-acetyl-D-glucosamine_C17H27N3O17P2 + Diphosphate_P2H4O7  (cytoplasm)
   Genes: PAS_chr3_0676

4. UTP:1-Phospho-alpha-D-galacturonate uridylyltransferase (r626)
   Diphosphate_P2H4O7 + UDP-D-galacturonate_C15H22N2O18P2 <=> 1-Phospho-alpha-D-galacturonate_C6H11O10P + UTP_C9H15N2O15P3  (cytoplasm)
   Genes: PAS_chr2-1_0512

5. UDP-N-acetyl-D-glucosamine:chitin (r457)
   UDP-N-acetyl-D-glucosamine_C17H27N3O17P2 [cytoplasm] => UDP_C9H14N2O12P2 [cytoplasm] + Chitin [extracellular]
   Genes: (PAS_chr1-1_0393 or PAS_chr2-2_0094) or PAS_chr2-1_0065

6. Chitin amidohydrolase (r792)
   Chitin + H2O_H2O => Acetate_C2H4O2 + Chitosan  (extracellular)
   Genes: PAS_chr1-1_0103

7. [1,4-(N-Acetyl-beta-D-glucosaminyl)]n glycanohydrolase (r757)
   H2O_H2O => N-Acetyl-D-glucosamine_C8H15NO6  (cytoplasm)
   Genes: PAS_chr3_0107

8. NADH:ferricytochrome-b5 oxidoreductase (r269)
   NADH_C21H29N7O14P2 + 2 Ferricytochrome b5 => NAD+_C21H28N7O14P2 + 2 Ferrocytochrome b5 + H+_H  (cytoplasm)
   Genes: PAS_chr4_0149

9. tRNA-dihydrouridine synthase (r1)
   Uridine_C9H12N2O6 + NADPH_C21H30N7O17P3 + H+_H => 3,4-dihydrouridine + NADP+_C21H29N7O17P3  (cytoplasm)
   Genes: PAS_chr1-4_0247 or PAS_FragB_0019

Genes: PAS_chr1-1_0067, PAS_chr1-1_0103, PAS_chr4_0060, PAS_chr3_0107, PAS_chr3_0676, PAS_chr2-1_0512, PAS_chr1-1_0393, PAS_chr2-2_0094, PAS_chr2-1_0065, PAS_chr1-4_0247, PAS_FragB_0019, PAS_chr4_0149